An enzyme

## Reaction
* succinate semialdehyde + NADP+ + H2O = succinate + NADPH + 2 H+

## Reactions in KEGG
* Succinate semialdehyde + NADP+ + H2O <=> Succinate + NADPH + H+ (R00714)

## Substrates
* succinate semialdehyde; NADP+; H2O

## Products
* succinate; NADPH; H+

## Pathways
* Alanine, aspartate and glutamate metabolism (map00250)
* Butanoate metabolism (map00650)
* Nicotinate and nicotinamide metabolism (map00760)
* Metabolic pathways (map01100)

Name of this enzyme: succinate-semialdehyde dehydrogenase (NADP+)
EC 1.2.1.79
Class: Oxidoreductases > Acting on the aldehyde or oxo group of donors > With NAD+ or NADP+ as acceptor
Systematic name: succinate-semialdehyde:NADP+ oxidoreductase
Also called: succinic semialdehyde dehydrogenase (NADP+); succinyl semialdehyde dehydrogenase (NADP+); succinate semialdehyde:NADP+ oxidoreductase; NADP-dependent succinate-semialdehyde dehydrogenase; GabD

## Comment
* This enzyme participates in the degradation of glutamate and 4-aminobutyrate. It is similar to EC 1.2.1.24 [succinate-semialdehyde dehydrogenase (NAD+)], and EC 1.2.1.16 [succinate-semialdehyde dehydrogenase (NAD(P)+)], but is specific for NADP+. The enzyme from Escherichia coli is 20-fold more active with NADP+ than NAD+ [2].

## Orthologs
* succinate-semialdehyde dehydrogenase / glutarate-semialdehyde dehydrogenase (gabD, K00135): budding yeast UGA2; E. coli gabD

## History
* EC 1.2.1.79 created 2010

## References
* Bartsch K et al. Molecular analysis of two genes of the Escherichia coli gab cluster: nucleotide sequence of the glutamate:succinic semialdehyde transaminase gene (gabT) and characterization of the succinic semialdehyde dehydrogenase gene (gabD). J Bacteriol 172:7035-42 (1990) PMID:2254272
* Jaeger M et al. Saturation transfer difference NMR studies on substrates and inhibitors of succinic semialdehyde dehydrogenases. Biochem Biophys Res Commun 372:400-6 (2008) PMID:18474219
